Biosynthesis of cofactors (part 1 of 2)

Organism: Bacillus subtilis 168
Source: SubtiWiki functional category

Parent categories: Metabolism > Additional metabolic pathways

Sub-categories: Biosynthesis/ acquisition of biotin; Biosynthesis of molybdopterin; Biosynthesis of NAD(P); Biosynthesis of pyridoxal phosphate; Biosynthesis/ acquisition of riboflavin/ FAD; Biosynthesis of coenzyme A; Biosynthesis of folate; Biosynthesis of menaquinone; Biosynthesis/ acquisition of cobalamine (B12)); Biosynthesis/ acquisition of thiamine; Biosynthesis of heme/ siroheme; Biosynthesis of menaquinone/ based on similarity

Genes and their functions (part 1 of 2):
- bioA (BSU_30230): biosynthesis of biotin
   product: lysine-8-amino-7-oxononanoate aminotransferase
   EC: 2.6.1.62
   reaction: 8-amino-7-oxononanoate + L-lysine => (S)-2-amino-6-oxohexanoate + 7,8-diaminononanoate (according to UniProt)
   cofactors: PLP (according to UniProt)
- bioB (BSU_30200): biosynthesis of biotin
   product: biotin synthase
   EC: 2.8.1.6
   reaction: [sulfur carrier]-SH + dethiobiotin + 2 reduced [2Fe-2S]-[ferredoxin] + 2 S-adenosyl-L-methionine => 2 5'-deoxyadenosine + [sulfur carrier]-H + biotin + 2 L-methionine + 2 oxidized [2Fe-2S]-[ferredoxin] (according to UniProt)
   cofactors: Fe-S cluster [PMID 29292548]
- bioD (BSU_30210): biosynthesis of biotin
   product: dethiobiotin synthase
   EC: 6.3.3.3
   reaction: 7,8-diaminononanoate + ATP + CO2 = ADP + dethiobiotin + 3 H+ + phosphate (according to UniProt)
- bioF (BSU_30220): biosynthesis of biotin
   product: 8-amino-7-oxononanoate synthase
   EC: 2.3.1.47
   reaction: pimeloyl-CoA + L-alanine = 8-amino-7-oxononanoate + CoA + CO2 [PMID 29054876]
   cofactors: PLP (according to UniProt)
- bioI (BSU_30190): biosynthesis of biotin
   product: cytochrome P450 enzyme
   reaction: formation of pimelic acid via a multiple-step oxidative cleavage of long-chain fatty acids; C2-C8-saturated long-chain fatty acyl-[ACP] + 3 O2 + 2 reduced [flavodoxin] => fatty aldehyde + 3 H+ + 3 H2O + 2 oxidized [flavodoxin] + pimeloyl-[ACP] (according to UniProt)
- bioW (BSU_30240): biosynthesis of biotin
   product: pimeloyl-CoA synthase
   EC: 6.2.1.14
   reaction: ATP + CoA + heptanedioate => AMP + diphosphate + heptanedioyl-CoA (according to UniProt)
- birA (BSU_22440): regulation of biotin synthesis, addition of biotin to proteins
   product: trigger enzyme
   EC: 6.3.4.15
   reaction: transcriptional repressor of the bioW-bioA-bioF-bioD-bioB-bioI-ytbQ operon [PMID 8763940, 8892842] '; ATP + biotin + L-lysyl-[protein] => AMP + diphosphate + H+ + N6-biotinyl-L-lysyl-[protein] (according to UniProt)
   effectors: biotinoyl-5'-AMP acts as co-repressor for DNA binding [PMID 28466579]
   localization: cytoplasm (according to Swiss-Prot)
   essential: yes
- ribA (BSU_23260): riboflavin biosynthesis
   product: GTP cyclohydrolase II/ 3,4-dihydroxy-2-butanone 4-phosphate synthase
   EC: 3.5.4.25
   reaction: D-ribulose 5-phosphate => (2S)-2-hydroxy-3-oxobutyl phosphate + formate + H+ (according to UniProt); GTP + 3 H2O => 2,5-diamino-6-hydroxy-4-(5-phosphoribosylamino)-pyrimidine + diphosphate + formate + 2 H+ (according to UniProt)
   localization: cytoplasm [PMID 34474681]
- ribC (BSU_16670): FAD biosynthesis
   product: riboflavin kinase / FAD synthase
   EC: 2.7.1.26
   reaction: ATP + riboflavin => ADP + FMN + H+ (according to UniProt); ATP + FMN + H+ => diphosphate + FAD (according to UniProt)
   cofactors: FAD (according to UniProt)
   essential: yes
- ribD (BSU_23280): riboflavin biosynthesis
   product: 5-amino-6-(5-phosphoribosylamino)uracil reductase
   EC: 3.5.4.26
   reaction: 2,5-diamino-6-hydroxy-4-(5-phosphoribosylamino)-pyrimidine + H+ + H2O => 5-amino-6-(5-phospho-D-ribosylamino)uracil + NH4+ (according to UniProt); 5-amino-6-(5-phospho-D-ribitylamino)uracil + NADP+ => 5-amino-6-(5-phospho-D-ribosylamino)uracil + H+ + NADPH (according to UniProt)
   localization: cytoplasm [PMID 34474681]
- ribE (BSU_23270): riboflavin biosynthesis
   product: riboflavin synthase (alpha subunit)
   EC: 2.5.1.9
   reaction: 2 6,7-dimethyl-8-(1-D-ribityl)lumazine + H+ => 5-amino-6-(D-ribitylamino)uracil + riboflavin (according to UniProt)
   localization: cytoplasm [PMID 34474681]
- ribH (BSU_23250): riboflavin biosynthesis
   product: riboflavin synthase (beta subunit)
   EC: 2.5.1.9
   reaction: (2S)-2-hydroxy-3-oxobutyl phosphate + 5-amino-6-(D-ribitylamino)uracil => 6,7-dimethyl-8-(1-D-ribityl)lumazine + H+ + 2 H2O + phosphate (according to UniProt)
   modification: acetylyated on K29 by ribT [PMID 35495702]
   localization: cytoplasm [PMID 34474681]
- ribT (BSU_23240): acetylation of ribH
   product: ribH acetyltransferase
   reaction: acetylates ribH on K29 [PMID 35495702]
   localization: cytoplasm [PMID 35495702]
- ribU (BSU_23050): riboflavin uptake
   product: S protein of riboflavin ECF transporter
   localization: cell membrane (according to UniProt)
- ycsE (BSU_04040): dephosphorylation of the riboflavin precursor, 5-amino-6-ribitylamino-2,4(1H,3H)-pyrimidinedione 5'-phosphate
   product: 5'-nucleotidase
   reaction: dephosphorylation of the riboflavin precursor, 5-amino-6-ribitylamino-2,4(1H,3H)-pyrimidinedione 5'-phosphate [PMID 26316208]; 5-amino-6-(5-phospho-D-ribitylamino)uracil + H2O => 5-amino-6-(D-ribitylamino)uracil + phosphate (according to UniProt)
- yitU (BSU_11140): dephosphorylation of the riboflavin precursor, 5-amino-6-ribitylamino-2,4(1H,3H)-pyrimidinedione 5'-phosphate (minor activity)
   product: 5'-nucleotidase
   reaction: dephosphorylation of the riboflavin precursor, 5-amino-6-ribitylamino-2,4(1H,3H)-pyrimidinedione 5'-phosphate (minor activity) [PMID 26316208]; 5-amino-6-(5-phospho-D-ribitylamino)uracil + H2O => 5-amino-6-(D-ribitylamino)uracil + phosphate (according to UniProt)
- ywtE (BSU_35850): dephosphorylation of the riboflavin precursor, 5-amino-6-ribitylamino-2,4(1H,3H)-pyrimidinedione 5'-phosphate (minor activity)
   EC: 3.1.3.-
   reaction: dephosphorylation of the riboflavin precursor, 5-amino-6-ribitylamino-2,4(1H,3H)-pyrimidinedione 5'-phosphate [PMID 26316208]; 5-amino-6-(5-phospho-D-ribitylamino)uracil + H2O => 5-amino-6-(D-ribitylamino)uracil + phosphate (according to UniProt)
- dxs (BSU_24270): biosynthesis of thiamine, MEP pathway of isoprenoid biosynthesis
   product: 1-deoxyxylulose-5-phosphate synthase
   EC: 2.2.1.7
   reaction: D-glyceraldehyde 3-phosphate + H+ + pyruvate => 1-deoxy-D-xylulose 5-phosphate + CO2 (according to UniProt)
   cofactors: TPP [PMID 35988322]
   essential: yes
- tenA (BSU_11650): thiamine salvage
   product: thiaminase II
   EC: 3.5.99.2
   reaction: 4-amino-5-aminomethyl-2-methylpyrimidine + H2O => 4-amino-5-hydroxymethyl-2-methylpyrimidine + NH4+(according to UniProt); H2O + thiamine => 4-amino-5-hydroxymethyl-2-methylpyrimidine + 5-(2-hydroxyethyl)-4-methylthiazole + H+ (according to UniProt)
- tenI (BSU_11660): biosynthesis of thiamine
   product: thiazole tautomerase
   reaction: 2-[(2R,5Z)-2-carboxy-4-methylthiazol-5(2H)-ylidene]ethyl phosphate => 2-(2-carboxy-4-methylthiazol-5-yl)ethyl phosphate (according to UniProt)
- thiC (BSU_08790): biosynthesis of thiamine
   product: 4-amino-5-hydroxymethyl-2-methylpyrimidine phosphate (HMP-P) synthase
   reaction: 5-amino-1-(5-phospho-β-D-ribosyl)imidazole + S-adenosyl-L-methionine => 4-amino-2-methyl-5-(phosphooxymethyl)pyrimidine + 5'-deoxyadenosine + CO + formate + 3 H+ + L-methionine (according to UniProt)
   cofactors: Fe-S cluster [PMID 29292548]
   modification: phosphorylated on Arg-556 [PMID 22517742]; phosphorylated on Ser-565, Ser-586 and Tyr-589 [PMID 20509597]
- thiD (BSU_11710): biosynthesis of thiamine pyrophosphate (TPP)
   product: 4-amino-5-hydroxymethyl-2-methylpyrimidinepyrophosphate kinase
   EC: 2.7.1.49
   reaction: 4-amino-5-hydroxymethyl-2-methylpyrimidine + ATP => 4-amino-2-methyl-5-(phosphooxymethyl)pyrimidine + ADP + H+ (according to UniProt); 4-amino-2-methyl-5-(phosphooxymethyl)pyrimidine + ATP => 4-amino-2-methyl-5-(diphosphooxymethyl)pyrimidine + ADP (according to UniProt)
- thiE (BSU_38290): biosynthesis of thiamine by 4-methyl-5-(beta-hydroxyethyl)thiazole phosphate to yield thiamine phosphate
   product: thiamine-phosphate pyrophosphorylase
   EC: 2.5.1.3
   reaction: 2-[(2R,5Z)-2-carboxy-4-methylthiazol-5(2H)-ylidene]ethyl phosphate + 4-amino-2-methyl-5-(diphosphooxymethyl)pyrimidine + 2 H+ => CO2 + diphosphate + thiamine phosphate (according to UniProt); 2-(2-carboxy-4-methylthiazol-5-yl)ethyl phosphate + 4-amino-2-methyl-5-(diphosphooxymethyl)pyrimidine + 2 H+ => CO2 + diphosphate + thiamine phosphate (according to UniProt); 4-amino-2-methyl-5-(diphosphooxymethyl)pyrimidine + 4-methyl-5-(2-phosphooxyethyl)-thiazole + H+ => diphosphate + thiamine phosphate (according to UniProt)
- thiF (BSU_11700): biosynthesis of thiamine
   reaction: [sulfur-carrier protein ThiS]-C-terminal Gly-Gly + ATP + H+ => [sulfur-carrier protein ThiS]-C-terminal Gly-Gly-AMP + diphosphate (according to UniProt)
- thiG (BSU_11690): biosynthesis of thiamine
   product: thiamin thiazole synthase
   reaction: 1-deoxy-D-xylulose 5-phosphate + 2-iminoacetate + [sulfur-carrier protein ThiS]-C-terminal Gly-NH-CH2-C(O)SH => 2-[(2R,5Z)-2-carboxy-4-methylthiazol-5(2H)-ylidene]ethyl phosphate + [sulfur-carrier protein ThiS]-C-terminal Gly-Gly + 2 H+ + 2 H2O (according to UniProt)
   modification: phosphorylated on ser/ thr/ tyr [PMID 16493705], [PMID 17726680]
   localization: cytoplasm (according to Swiss-Prot)
- thiL (BSU_05900): biosynthesis of thiamine
   product: thiamine-monophosphate kinase
   EC: 2.7.4.16
   reaction: ATP + thiamine phosphate => ADP + thiamine diphosphate (according to UniProt)
- thiM (BSU_38300): biosynthesis of thiamine
   product: hydroxyethylthiazole kinase
   EC: 2.7.1.50
   reaction: 5-(2-hydroxyethyl)-4-methylthiazole + ATP => 4-methyl-5-(2-phosphooxyethyl)-thiazole + ADP + H+ (according to UniProt)
- thiO (BSU_11670): biosynthesis of thiamine
   product: glycine oxidase
   EC: 1.4.3.19
   reaction: glycine + H2O + O2 => glyoxylate + H2O2 + NH4+ (according to UniProt); H2O + N-ethylglycine + O2 => ethylamine + glyoxylate + H2O2 (according to UniProt); H2O + O2 + sarcosine => glyoxylate + H2O2 + methylamine (according to UniProt); D-alanine + H2O + O2 => H2O2 + NH4+ + pyruvate (according to UniProt); glyphosate + H2O + O2 => aminomethylphosphonate + glyoxylate + H+ + H2O2 (according to UniProt)
   cofactors: FAD (according to UniProt)
   modification: FAD [PMID 19751796]
   localization: cytoplasm (according to Swiss-Prot)
- thiS (BSU_11680): biosynthesis of thiamine
   product: sulfur carrier protein
- thiT (BSU_30990): thiamine uptake
   product: S protein of thiamine ECF transporter
   localization: membrane [PMID 18763711]
- thiU (BSU_13240): thiamine uptake
   product: thiamine ECF transporter (binding protein)
   localization: membrane associated (via thiV-thiX) [PMID 16291685]
- thiV (BSU_13230): thiamine uptake
   product: thiamine ECF transporter (membrane protein, thiamine-specific S protein)
   localization: membrane associated [PMID 18763711]
- thiW (BSU_13220): thiamine uptake
   product: thiamine ECF transporter (ATP-binding protein)
   localization: membrane associated (via thiV-thiX) [PMID 16291685]
- thiX (BSU_13210): thiamine uptake
   product: thiamine ECF transporter (membrane-spanning T protein)
   localization: membrane associated [PMID 18763711]
- ylmB (BSU_15350): thiamine salvage
   product: N-formyl-4-amino-5-aminomethyl-2-methylpyrimidine deformylase
   reaction: H2O + N-formyl-4-amino-5-aminomethyl-2-methylpyrimidine => 4-amino-5-aminomethyl-2-methylpyrimidine + formate (according to UniProt)
   cofactors: Binds 2 zinc or cobalt ions per subunit (according to Swiss-Prot)
- yloS (BSU_15800): thiamine salvage
   product: thiamine pyrophosphokinase
   EC: 2.7.6.2
   reaction: ATP + thiamine => AMP + H+ + thiamine diphosphate (according to UniProt)
- aimA (BSU_02120): low affinity uptake of serine, glutamate, asparagine, glycine, alanine, and beta-alanine
   product: amino acid importer A
   reaction: uptake of serine [PMID 32743959], glutamate [PMID 33481774], asparagine [PMID 38193659], glycine [PMID 38470260], diaminopropionate [PMID 38470260], alanine [PMID 38470260], and beta-alanine [PMID 38470260] (symport with H+)
   kinetics: KS for glutamate:; - 3.2 mM (at external KCl concentration of 0.1 mM) [PMID 33481774]; - 2.3 mM (at external KCl concentration of 5 mM) [PMID 33481774]
   localization: membrane [PMID 18763711]
- alaP (BSU_30530): uptake of D- and L-alanine and of ß-alanine
   product: alanine permease
   reaction: uptake of D- and L-alanine and of ß-alanine [PMID 38470260, 33155333]
   localization: Cell membrane (according to UniProt)
- coaA (BSU_23760): biosynthesis of coenzyme A
   product: pantothenate kinase, pantetheine kinase
   EC: 2.7.1.33
   reaction: (R)-pantothenate + ATP => (R)-4'-phosphopantothenate + ADP + H+ [PMID 39194188]; pantetheine + ATP => phosphopantetheine + ADP + H+ [PMID 39194188]
- coaBC (BSU_15700): biosynthesis of coenzyme A
   product: phosphopantothenoyl-cysteine synthetase/decarboxylase
   EC: 4.1.1.36
   reaction: H+ + N-4-phosphopantothenoyl-cysteine => CO2 + 4'-phosphopantetheine [PMID 39194188]; (R)-4'-phosphopantothenate + CTP + L-cysteine => CMP + diphosphate + H+ + N-4-phosphopantothenoyl-cysteine [PMID 39194188]
   essential: yes
- coaD (BSU_15020): biosynthesis of coenzyme A
   product: phosphopantetheine adenylyltransferase
   EC: 2.7.7.3
   reaction: ATP + phosphopantetheine + H+ => 3'-dephospho-CoA + diphosphate [PMID 39194188]
   localization: cytoplasm (according to Swiss-Prot)
   essential: yes
- coaE (BSU_29060): synthesis of coenzyme A
   product: dephospho-CoA kinase
   EC: 2.7.1.24
   reaction: 3'-dephospho-CoA + ATP => ADP + coenzyme A + H+ [PMID 39194188]
   modification: phosphorylated on ser/ thr/ tyr [PMID 16493705]
   essential: yes
- coaX (BSU_00700): biosynthesis of coenzyme A
   product: pantothenate kinase
   EC: 2.7.1.33
   reaction: (R)-pantothenate + ATP => (R)-4'-phosphopantothenate + ADP + H+ [PMID 39194188]
   cofactors: requires NH4+ for activity [PMID 24784177]
   localization: cytoplasm (according to UniProt)
- ilvC (BSU_28290): biosynthesis of branched-chain amino acids and coenzyme A
   product: ketol-acid reductoisomerase (2-acetolactate, ketopantoate)
   EC: 1.1.1.86
   reaction: (2R)-2,3-dihydroxy-3-methylbutanoate + NADP+ => (2S)-2-acetolactate + H+ + NADPH (according to UniProt); (2R,3R)-2,3-dihydroxy-3-methylpentanoate + NADP+ => (S)-2-ethyl-2-hydroxy-3-oxobutanoate + H+ + NADPH (according to UniProt); ketopantoate + H+ + NADPH => (R)-pantoate + NADP+ [PMID 39194188]
   modification: phosphorylated on Arg-298 [PMID 22517742]; phosphorylated on Ser-338 [PMID 20509597]
- panB (BSU_22430): biosynthesis of coenzyme A
   product: alpha-ketoisovalerate hydroxymethyltransferase
   EC: 2.1.2.11
   reaction: (6R)-5,10-methylene-5,6,7,8-tetrahydrofolate + alpha-ketoisovalerate + H2O => (6S)-5,6,7,8-tetrahydrofolate + ketopantoate [PMID 39194188]
   localization: cytoplasm (according to Swiss-Prot)
- panC (BSU_22420): biosynthesis of coenzyme A
   product: pantothenate synthetase
   EC: 6.3.2.1
   reaction: (R)-pantoate + ATP + beta-alanine => (R)-pantothenate + AMP + diphosphate + H+ [PMID 39194188]
   localization: cytoplasm (according to Swiss-Prot)
- panD (BSU_22410): biosynthesis of coenzyme A
   product: L-aspartate-α-decarboxylase
   EC: 4.1.1.11
   reaction: H+ + L-aspartate => beta-alanine + CO2 [PMID 36341775]
   modification: autocleavage between Gly-24 and Ser-25 to yield the active pyruvyl cofactor that catalyzes decarboxylation [PMID 30073608]
- panE (BSU_15110): biosynthesis of coenzyme A
   product: ketopantoate reductase
   EC: 1.1.1.169
   reaction: ketopantoate + H+ + NADPH => (R)-pantoate + NADP+ [PMID 39194188]
   localization: cytoplasm (according to Swiss-Prot)
- panG (BSU_14440): biosynthesis of coenzyme A
   product: ketopantoate reductase
   EC: 1.1.1.-
   reaction: ketopantoate + H+ + NADPH => (R)-pantoate + NADP+ [PMID 39194188]
- panU (BSU_10370): uptake of pantothenate
   product: S protein of pantothenate ECF transporter
   reaction: uptake of pantothenate [PMID 39194188]
   localization: membrane associated [PMID 18763711]
- dfrA (BSU_21810): biosynthesis of folate
   product: dihydrofolate reductase
   EC: 1.5.1.3
   reaction: (6S)-5,6,7,8-tetrahydrofolate + NADP+ => 7,8-dihydrofolate + H+ + NADPH (according to UniProt)
   essential: yes
- folB (BSU_00780): biosynthesis of folate
   product: dihydroneopterin aldolase
   EC: 4.1.2.25
   reaction: 7,8-dihydroneopterin => 6-hydroxymethyl-7,8-dihydropterin + glycolaldehyde (according to UniProt)
   essential: yes
- folC (BSU_28080): biosynthesis of folate
   product: folyl-polyglutamate synthetase
   EC: 6.3.2.17
   reaction: 7,8-dihydropteroate + ATP + L-glutamate => 7,8-dihydrofolate + ADP + H+ + phosphate (according to UniProt); (6S)-5,6,7,8-tetrahydrofolyl-(γ-L-Glu)n + ATP + L-glutamate => (6S)-5,6,7,8-tetrahydrofolyl-(γ-L-Glu)n+1 + ADP + H+ + phosphate (according to UniProt)
   localization: cytoplasm (according to UniProt)
   essential: yes
- folE (BSU_22780): biosynthesis of folate and queuosine
   product: GTP cyclohydrolase IA
   EC: 3.5.4.16
   reaction: GTP + H2O => 7,8-dihydroneopterin 3'-triphosphate + formate + H+ (according to UniProt)
   cofactors: zinc-dependent enzyme [PMID 19767425]
   effectors: the interaction with ZagA/ZTP facilitates the supply of zinc to FolE under conditions of zinc limitation, and thus enzymatic activity [PMID 31132310]
   essential: yes
- folEB (BSU_03340): biosynthesis of folate and queuosine
   product: zinc-independent GTP cyclohydrolase IB
   EC: 3.5.4.16
   reaction: GTP + H2O => 7,8-dihydroneopterin 3'-triphosphate + formate + H+ (according to UniProt)
   cofactors: activated by a variety of divalent cations [PMID 19767425]
- folK (BSU_00790): biosynthesis of folate
   product: 2-amino-4-hydroxy-6-hydroxymethyldihydropteridine diphosphokinase
   EC: 2.7.6.3
   reaction: 6-hydroxymethyl-7,8-dihydropterin + ATP => (7,8-dihydropterin-6-yl)methyl diphosphate + AMP + H+ (according to UniProt)
   essential: yes
- pabA (BSU_00750): biosynthesis of folate and tryptophan
   product: para-aminobenzoate synthase (subunit B)/ anthranilate synthase (subunit II) glutamine amidotransferase (subunit B) and anthranilate synthase (subunit II)
   EC: 2.6.1.85
   reaction: chorismate + L-glutamine => anthranilate + pyruvate + L-glutamate (according to UniProt)
- pabB (BSU_00740): biosynthesis of folate
   product: para-aminobenzoate synthase (subunit A)
   EC: 2.6.1.85
   reaction: Chorismate + L-glutamine => 4-amino-4-deoxychorismate + L-glutamate (according to UniProt)
